Drug group: Class Ib antiarrhythmic agent
KEGG drug group DG01651

## Class
* Cardiovascular agent
* DG01653  Antiarrhythmics
* DG01652  Class I antiarrhythmic agent

## Members
* Lidocaine
* D00358  Lidocaine (JP18/USP/INN)  <JP/US>
* D02086  Lidocaine hydrochloride (JAN/USP)  <JP/US>
* D08127  Lidocaine hydrochloride monohydrate  <JP/US>
* Mexiletine
* D08215  Mexiletine (INN)
* D00639  Mexiletine hydrochloride (JP18/USP)  <JP/US>
* Tocainide
* D06172  Tocainide (USAN/INN)
* D02088  Tocainide hydrochloride (USP)
* Aprindine
* D02969  Aprindine (USAN/INN)
* D01326  Aprindine hydrochloride (JP18/USAN)  <JP>

## Comment
* ATC code: C01BB
